MNXR114485: dihydromonacolin L-[acyl-carrier protein] hydrolase

Reaction: dihydromonacolin L carboxylate (MNXM145633) + Acyl-carrier protein (MNXM740694) = Dihydromonacolin L-[acyl-carrier protein] (MNXM148223) + H2O (WATER)
Not balanced or not checked.
Compounds:
- dihydromonacolin L carboxylate (MNXM145633; chebi:79031), C19H31O4, charge -1, SMILES C[C@@H]1CC[C@@H]2[C@@H](CC[C@@H](O)C[C@@H](O)CC(=O)[O-])[C@@H](C)C=C[C@H]2C1
- Acyl-carrier protein (MNXM740694; keggC:C00229), H4S*, charge 0, SMILES [H]S[*]([H])([H])[H]
- Dihydromonacolin L-[acyl-carrier protein] (MNXM148223; keggC:C21108), C19H31O3S*, charge 0, SMILES [*]SC(=O)C[C@H](O)C[C@H](O)CC[C@@H]1[C@H]2CC[C@@H](C)C[C@@H]2C=C[C@@H]1C
- H2O (WATER; mnx:WATER), H2O, charge 0, SMILES [H]O[H]
EC numbers: 3.1.2.31 (dihydromonacolin L-[lovastatin nonaketide synthase] thioesterase)

The same reaction in each source database:
- KEGG R11187 (dihydromonacolin L-[acyl-carrier protein] hydrolase): Dihydromonacolin L-[acyl-carrier protein] + H2O <=> Acyl-carrier protein + Dihydromonacolin L acid
